Reaction: L-PHOSPHATIDATE [side 1] = L-PHOSPHATIDATE [side 2]
Mass and charge balanced. Transport between compartments.
Compounds:
- L-PHOSPHATIDATE (MNXM1107832; seedM:cpd27368), C5H5O8P*2, charge -2, SMILES [*]C(=O)OC[C@H](COP(=O)([O-])[O-])OC([*])=O

The same reaction in each source database:
- ModelSEED: L-PHOSPHATIDATE [inside] = L-PHOSPHATIDATE [outside]

Names: TR_met943_c_v; TR_met943_c_p

Source identifiers: ModelSEED rxn32214, ModelSEED rxn32215
MetaNetX MNXR180119
